Automatic matches of the figure's words to Homo sapiens gene names (unchecked): ALK, LAT, CXCL12, MIR938, NTNG1, ADO, EFNB2, FYN, EFNA1, SHH, BMP7, DCC, NRP1, PTK2, PTPN1, PAK1, RRAS, RND1, HRAS, RHOA, ENAH, PRKCZ, MAFK

Caption: Functional exploration of the miRNA-mRNA network. (A) The PPI network of the mRNAs/genes in the miRNA-mRNA network. (B) Visualization of the axon guidance (hsa04360) KEGG pathway. Three genes of the miRNA-mRNA network were shown in green font. Seven genes also in the PPI network were indicated in red box. (C) Venn diagram showing miRNAs which regulate the three genes participating in the axon guidance pathway.
Paper: Integrated Analysis of the miRNA-mRNA Regulatory Network Involved in HIV-Associated Neurocognitive Disorder. Chang Liu, et al. Pathogens. 2022 Apr;11(4):407. PMC9031331, F4
Pathway figure: Integrated Analysis of the miRNA-mRNA Regulatory Network Involved in HIV-Associated Neurocognitive Disorder
